Organism: Homo sapiens

Subunits:
Breast cancer type 1 susceptibility protein (BRCA1, UniProt P38398), EC 6.3.2.-. E3 ubiquitin-protein ligase that specifically mediates the formation of 'Lys-6'-linked polyubiquitin chains and plays a central role in DNA repair by facilitating cellular responses to DNA damage. It is unclear whether it also mediates the formation of other types of polyubiquitin chains. The E3 ubiquitin-protein ligase activity is required for its tumor suppressor function. The BRCA1-BARD1 heterodimer coordinates a diverse range of cellular pathways such as DNA damage repair, ubiquitination and transcriptional regulation to maintain genomic stability. Regulates centrosomal microtubule nucleation. Required for normal cell cycle progression from G2 to mitosis. Required for appropriate cell cycle arrests after ionizing irradiation in both the S-phase and the G2 phase of the cell cycle. Involved in transcriptional regulation of P21 in response to DNA damage. Required for FANCD2 targeting to sites of DNA damage. May function as a transcriptional regulator. Inhibits lipid synthesis by binding to inactive phosphorylated ACACA and preventing its dephosphorylation. Contributes to homologous recombination repair (HRR) via its direct interaction with PALB2, fine-tunes recombinational repair partly through its modulatory role in the PALB2-dependent loading of BRCA2-RAD51 repair machinery at DNA breaks. Component of the BRCA1-RBBP8 complex which regulates CHEK1 activation and controls cell cycle G2/M checkpoints on DNA damage via BRCA1-mediated ubiquitination of RBBP8.
DNA endonuclease RBBP8 (RBBP8, UniProt Q99708), EC 3.1.-.-. Endonuclease that cooperates with the MRE11-RAD50-NBN (MRN) complex in processing meiotic and mitotic double-strand breaks (DSBs) by ensuring both resection and intrachromosomal association of the broken ends. Functions downstream of the MRN complex and ATM, promotes ATR activation and its recruitment to DSBs in the S/G2 phase facilitating the generation of ssDNA. Component of the BRCA1-RBBP8 complex that regulates CHEK1 activation and controls cell cycle G2/M checkpoints on DNA damage. Promotes microhomology-mediated alternative end joining (A-NHEJ) during class-switch recombination and plays an essential role in chromosomal translocations.
Zinc finger protein 350 (ZNF350, UniProt Q9GZX5). Transcriptional repressor. Binds to a specific sequence, 5'-GGGxxxCAGxxxTTT-3', within GADD45 intron 3.

Enzyme or complex: BRCA1-CTIP-ZBRK1 repressor complex